New diagnostic players and potential new therapies as primary-open-angle glaucoma theranostics
Computational Analysis of Clinical and Molecular Markers and New Theranostic Possibilities in Primary Open-Angle Glaucoma. María D. Pinazo-Durán, et al. J Clin Med. 2020 Sep;9(9):3032. PMC7564865, Figure 7

New diagnostic players and potential new therapies as primary-open-angle glaucoma theranostics. Excessive ROS generation/accumulation (superoxide anion (O2-), hydrogen peroxide (H2O2), and hydroxyl radical (OH)) selectively damage the lipids, proteins, and nucleic acids. MDA is an important lipid peroxidation byproduct. Elevated levels of pro-oxidants and decreased antioxidant activity spreads the oxidative injury. OS can induce activation of transcription factors, leading to gene expression involved in inflammation. In fact, OS stress activates the iNOS, a pivotal element of the transcription factor NF-kB pathway that controls the pro-inflammatory response by releasing among others the TNFα and IL-8, both significantly augmented in POAG. Serotonin and dopamine are really prone to autooxidation, and its toxic metabolites may contribute to increase neurodegeneration. Lower plasma levels of these neurotransmitters have been found in POAG. Glaucoma neurodegeneration is the result of the apoptotic death of the RGC. Lower levels of BDNF have also been identified in our POAG biosamples. ROS: reactive oxygen species; MDA: malondialdehyde; OS: oxidative stress; iNOS: inducible nitric oxide synthase; NF-κB: nuclear factor kappa B; TNFα: tumor necrosis factor alpha; IL-8: interleukin 8; RGC: retinal ganglion cells; BDNF: brain-derived neurotrophic factor.
